C1c-C2b:O1a-*:C1b+C2b-C1b+C2b; C2c-C5a:*-*:C2b+C6a+O1a-C2b+C6a+O5a
KEGG reaction class RC02595 (atom-type changes at the reaction centre, the different atoms and the matched atoms)

## Substrate-product pairs
- 2-Oxohept-3-enedioate / 2,4-Dihydroxyhept-2-enedioate

## Reactions
- 2-Oxohept-3-enedioate + H2O <=> 2,4-Dihydroxyhept-2-enedioate (R04132)

## Pathways
- Tyrosine metabolism (rn00350)
- Metabolic pathways (rn01100)
- Microbial metabolism in diverse environments (rn01120)

## Orthologs
- 2-oxo-hept-3-ene-1,7-dioate hydratase [EC:4.2.1.-] (K02509)
